Merged network of Reactome pathways identified by all models (2.1 to 2.5)
The Peripheral Blood Transcriptome Is Correlated With PET Measures of Lung Inflammation During Successful Tuberculosis Treatment. Trust Odia, et al. Front Immunol. 2020;11:596173. PMC7902901, F3

Merged network of Reactome pathways identified by all models (2.1 to 2.5). Network graphically shows the interconnectedness of many pathways through sharing of genes. Legend: Enrichment, color indicates the degree of enrichment [−log10(Pcorr)]; Set size, circle size represents the number of genes in the pathway conditioned on the observed 14,841 genes. Edge (connector) symbols: straight line, limited gene sharing; arrows, subset; and double lines, substantial overlap; line thickness indicates degree of gene sharing [−log10(Pintersect)]. Related pathways are indicated by the outlines. Long black dashes, the largest interconnected set of pathways comprising “interferon and interleukin signaling”, “platet activation and degranulation” and “phospholipid metabolism”; dotted red, inflammasomes; dotted grey, interferon and interleuking signaling; dash-dot grey, platelet activation and degranulation; short-dash green, collagen metabolism; medium dash red, lipid and phospholipid metabolism; dot-dash light green, smooth muscle contraction; and dotted dark blue, Golgi trafficking and N-linked glycosylation. Note: in the merged network the pathway colors are represented as the minimum corrected P value [or maximum −log10(Pcorr)] among the five models.

Possible Homo sapiens genes, matched automatically to the figure's text: XIAP, ACY1, SHC1, ELL, BCR, RHO, SOX2, NANOG, AN, RUNX1, TYSND1, SET, ACD
Possible Mus musculus genes, matched automatically to the figure's text: gnd, Xiap, Acy1, Tag, Shc1, Ell, El1, Bcr, Ng, Rho, ras, Sox2, Nanog, Runx1, Tysnd1, Set, Acd
